p-Cymene: biotransformation pathway (enviPath, EAWAG-BBD)

p-Cymene is one of the alkyl-substituted aromatic hydrocarbons which are found in volatile oils from over 100 plants. As an initial step, Pseudomonas putida F1 degrades p-cymene by oxidizing the benzylic methyl group to yield p-cumic alcohol ([http://www.ncbi.nlm.nih.gov/pubmed/9150211|Eaton, 1997]). The p-cumic alcohol can then be further catabolised to isobutyrate, pyruvate, and acetyl-CoA by Pseudomonas putida PL ([http://www.ncbi.nlm.nih.gov/pubmed/8631713|Eaton, 1996]). Similar methyl group oxidations are found in other methyl substituted aromatic compounds including toluene, xylenes, methylnaphthalene and p-cresol. The p-cymene pathway is widespread and predominant for the degradation of para-alkyl substituted toluenes or benzoates.